Relations of Homo sapiens RNU6-301P in Comparative Toxicogenomics Database, through Pathway Commons

RNU6-301P is affected by Didecyldimethylammonium [PMID 32763356].